Compound: Mesembrenone
KEGG compound C09223

Properties:
- Formula: C17H21NO3
- Exact mass: 287.1521
- Mol weight: 287.35

Classification:
- Phytochemical compounds > Alkaloids > Alkaloids derived from tyrosine > Isoquinoline alkaloids

Cross-references:
- CAS: 80287-15-6
- PubChem: 11414
- KNApSAcK: C00001748
- NIKKAJI: J2.769.068H
